ALOX15 (Homo sapiens): relations recorded in Recon X
The pairs below are inferred automatically from reactions and complexes. Any citations are for those, not for the pair itself.

ALOX15 catalyses a step that follows the step catalysed by ACSL1 [PMID 11839751, 15292367]; ACSL3 [PMID 11839751, 15292367]; ACSL4 [PMID 11839751, 15292367]; SLC27A5 [PMID 10479480, 11839751, 12856180, 15522816].
ALOX15 catalyses a step that precedes the step catalysed by ALOX12 [PMID 10224163, 11839751].
ALOX15 controls consumption of arachidonate [PMID 1662607, 2217179, 2318885, 2377602, 8334154, 11839751 and 2 more].
ALOX15 controls production of 15(S)-HPETE(1-) [PMID 11839751].